Type: synthetic organic

Targets:
1. Y5 receptor [Npy5r] (antagonist; pKi 7.5; rat; PMID 10872822)
2. Y5 receptor [NPY5R] (antagonist, selective; pKi 7.6; human; PMID 10872822)

Ligand: L-152,804